NG-Nitroarginine Methyl Ester
Mus musculus, Comparative Toxicogenomics Database, MeSH D019331

NG-Nitroarginine Methyl Ester results in decreased expression of protein:
- Alcam, Ctnnb1, Myc, Pparg, Vim, Wnt2 (PMID 34995009)
- Th (PMID 31187328)

NG-Nitroarginine Methyl Ester results in increased expression of protein:
- Alkbh5, Cdh1, Eng (PMID 34995009)

Interactions in context:
- [Huang Qi co-treated with Coptidis rhizoma extract co-treated with Aconitic Acid co-treated with Centella asiatica extract] inhibits the reaction [[Streptozocin co-treated with NG-Nitroarginine Methyl Ester] results in increased expression of ACTA2 mRNA] (PMID 38282657)
- [Streptozocin co-treated with NG-Nitroarginine Methyl Ester] results in increased expression of ACTA2 mRNA (PMID 38282657)
- [Streptozocin co-treated with NG-Nitroarginine Methyl Ester] results in increased expression of ACTA2 protein (PMID 38282657)
- NG-Nitroarginine Methyl Ester inhibits the reaction [AGT protein results in increased activity of PARP1 protein] (PMID 15502880)
- ALKBH5 protein promotes the reaction [NG-Nitroarginine Methyl Ester results in decreased expression of ALCAM protein] (PMID 34995009)
- ALKBH5 protein promotes the reaction [NG-Nitroarginine Methyl Ester results in decreased expression of CTNNB1 protein] (PMID 34995009)
- ALKBH5 protein promotes the reaction [NG-Nitroarginine Methyl Ester results in decreased expression of MYC protein] (PMID 34995009)
- ALKBH5 protein promotes the reaction [NG-Nitroarginine Methyl Ester results in decreased expression of PPARG protein] (PMID 34995009)
- ALKBH5 protein promotes the reaction [NG-Nitroarginine Methyl Ester results in decreased expression of VIM protein] (PMID 34995009)
- ALKBH5 protein promotes the reaction [NG-Nitroarginine Methyl Ester results in decreased expression of WNT2 protein] (PMID 34995009)
- ALKBH5 protein promotes the reaction [NG-Nitroarginine Methyl Ester results in increased expression of CDH1 protein] (PMID 34995009)
- ALKBH5 protein promotes the reaction [NG-Nitroarginine Methyl Ester results in increased expression of ENG protein] (PMID 34995009)
- ALKBH5 protein results in increased susceptibility to NG-Nitroarginine Methyl Ester (PMID 34995009)
- [Huang Qi co-treated with Coptidis rhizoma extract co-treated with Aconitic Acid co-treated with Centella asiatica extract] inhibits the reaction [[Streptozocin co-treated with NG-Nitroarginine Methyl Ester] results in decreased expression of ATF3 mRNA] (PMID 38282657)
- [Huang Qi co-treated with Coptidis rhizoma extract co-treated with Aconitic Acid co-treated with Centella asiatica extract] inhibits the reaction [[Streptozocin co-treated with NG-Nitroarginine Methyl Ester] results in decreased expression of ATF3 protein] (PMID 38282657)
- [Streptozocin co-treated with NG-Nitroarginine Methyl Ester] results in decreased expression of ATF3 mRNA (PMID 38282657)
- [Streptozocin co-treated with NG-Nitroarginine Methyl Ester] results in decreased expression of ATF3 protein (PMID 38282657)
- Berberine promotes the reaction [[Water deficiency co-treated with NG-Nitroarginine Methyl Ester co-treated with Indomethacin co-treated with Iohexol] results in increased expression of BECN1 protein] (PMID 38705399)
- [Water deficiency co-treated with NG-Nitroarginine Methyl Ester co-treated with Indomethacin co-treated with Iohexol] results in increased expression of BECN1 protein (PMID 38705399)
- Berberine promotes the reaction [[Water deficiency co-treated with NG-Nitroarginine Methyl Ester co-treated with Indomethacin co-treated with Iohexol] results in increased expression of BNIP3 protein] (PMID 38705399)
- [Water deficiency co-treated with NG-Nitroarginine Methyl Ester co-treated with Indomethacin co-treated with Iohexol] results in increased expression of BNIP3 protein (PMID 38705399)
- Berberine inhibits the reaction [[Water deficiency co-treated with NG-Nitroarginine Methyl Ester co-treated with Indomethacin co-treated with Iohexol] results in increased expression of and results in increased cleavage of CASP1 protein] (PMID 38705399)
- Berberine inhibits the reaction [[Water deficiency co-treated with NG-Nitroarginine Methyl Ester co-treated with Indomethacin co-treated with Iohexol] results in increased expression of CASP1 mRNA] (PMID 38705399)
- [Water deficiency co-treated with NG-Nitroarginine Methyl Ester co-treated with Indomethacin co-treated with Iohexol] results in increased expression of and results in increased cleavage of CASP1 protein (PMID 38705399)
- [Water deficiency co-treated with NG-Nitroarginine Methyl Ester co-treated with Indomethacin co-treated with Iohexol] results in increased expression of CASP1 mRNA (PMID 38705399)
- Berberine inhibits the reaction [[Water deficiency co-treated with NG-Nitroarginine Methyl Ester co-treated with Indomethacin co-treated with Iohexol] results in increased expression of CCL2 mRNA] (PMID 38705399)
- [Water deficiency co-treated with NG-Nitroarginine Methyl Ester co-treated with Indomethacin co-treated with Iohexol] results in increased expression of CCL2 mRNA (PMID 38705399)
- imeglimin inhibits the reaction [[NG-Nitroarginine Methyl Ester co-treated with Dietary Fats] results in increased expression of CDKN1A mRNA] (PMID 34375928)
- [NG-Nitroarginine Methyl Ester co-treated with Dietary Fats] results in increased expression of CDKN1A mRNA (PMID 34375928)
- [Huang Qi co-treated with Coptidis rhizoma extract co-treated with Aconitic Acid co-treated with Centella asiatica extract] inhibits the reaction [[Streptozocin co-treated with NG-Nitroarginine Methyl Ester] results in decreased expression of CELF2 mRNA] (PMID 38282657)
- [Huang Qi co-treated with Coptidis rhizoma extract co-treated with Aconitic Acid co-treated with Centella asiatica extract] inhibits the reaction [[Streptozocin co-treated with NG-Nitroarginine Methyl Ester] results in decreased expression of CELF2 protein] (PMID 38282657)
- [Streptozocin co-treated with NG-Nitroarginine Methyl Ester] results in decreased expression of CELF2 mRNA (PMID 38282657)
- [Streptozocin co-treated with NG-Nitroarginine Methyl Ester] results in decreased expression of CELF2 protein (PMID 38282657)
- [Huang Qi co-treated with Coptidis rhizoma extract co-treated with Aconitic Acid co-treated with Centella asiatica extract] inhibits the reaction [[Streptozocin co-treated with NG-Nitroarginine Methyl Ester] results in decreased expression of CPEB2 mRNA] (PMID 38282657)
- [Huang Qi co-treated with Coptidis rhizoma extract co-treated with Aconitic Acid co-treated with Centella asiatica extract] inhibits the reaction [[Streptozocin co-treated with NG-Nitroarginine Methyl Ester] results in decreased expression of CPEB2 protein] (PMID 38282657)
- [Streptozocin co-treated with NG-Nitroarginine Methyl Ester] results in decreased expression of CPEB4 mRNA (PMID 38282657)
- [Streptozocin co-treated with NG-Nitroarginine Methyl Ester] results in decreased expression of CPEB4 protein (PMID 38282657)
- Berberine inhibits the reaction [[Water deficiency co-treated with NG-Nitroarginine Methyl Ester co-treated with Indomethacin co-treated with Iohexol] results in increased expression of CST3 protein] (PMID 38705399)
- [Water deficiency co-treated with NG-Nitroarginine Methyl Ester co-treated with Indomethacin co-treated with Iohexol] results in increased expression of CST3 protein (PMID 38705399)
- [Huang Qi co-treated with Coptidis rhizoma extract co-treated with Aconitic Acid co-treated with Centella asiatica extract] inhibits the reaction [[Streptozocin co-treated with NG-Nitroarginine Methyl Ester] results in increased expression of DDIT3 mRNA] (PMID 38282657)
- [Streptozocin co-treated with NG-Nitroarginine Methyl Ester] results in increased expression of DDIT3 mRNA (PMID 38282657)
- [Huang Qi co-treated with Coptidis rhizoma extract co-treated with Aconitic Acid co-treated with Centella asiatica extract] inhibits the reaction [[Streptozocin co-treated with NG-Nitroarginine Methyl Ester] results in decreased expression of EDEM3 mRNA] (PMID 38282657)
- [Huang Qi co-treated with Coptidis rhizoma extract co-treated with Aconitic Acid co-treated with Centella asiatica extract] inhibits the reaction [[Streptozocin co-treated with NG-Nitroarginine Methyl Ester] results in decreased expression of EDEM3 protein] (PMID 38282657)
- [Streptozocin co-treated with NG-Nitroarginine Methyl Ester] results in decreased expression of EDEM3 mRNA (PMID 38282657)
- [Streptozocin co-treated with NG-Nitroarginine Methyl Ester] results in decreased expression of EDEM3 protein (PMID 38282657)
- imeglimin inhibits the reaction [[NG-Nitroarginine Methyl Ester co-treated with Dietary Fats] results in increased expression of FASN mRNA] (PMID 34375928)
- [NG-Nitroarginine Methyl Ester co-treated with Dietary Fats] results in increased expression of FASN mRNA (PMID 34375928)
- [Huang Qi co-treated with Coptidis rhizoma extract co-treated with Aconitic Acid co-treated with Centella asiatica extract] inhibits the reaction [[Streptozocin co-treated with NG-Nitroarginine Methyl Ester] results in increased expression of FN1 protein] (PMID 38282657)
- [Streptozocin co-treated with NG-Nitroarginine Methyl Ester] results in increased expression of FN1 protein (PMID 38282657)
- imeglimin inhibits the reaction [[NG-Nitroarginine Methyl Ester co-treated with Dietary Fats] results in increased expression of FOXO1 mRNA] (PMID 34375928)
- [NG-Nitroarginine Methyl Ester co-treated with Dietary Fats] results in increased expression of FOXO1 mRNA (PMID 34375928)
- imeglimin inhibits the reaction [[NG-Nitroarginine Methyl Ester co-treated with Dietary Fats] results in decreased expression of GPX4 protein] (PMID 34375928)
- [NG-Nitroarginine Methyl Ester co-treated with Dietary Fats] results in decreased expression of GPX4 protein (PMID 34375928)
- Berberine inhibits the reaction [[Water deficiency co-treated with NG-Nitroarginine Methyl Ester co-treated with Indomethacin co-treated with Iohexol] results in increased expression of HMGB1 protein] (PMID 38705399)
- [Water deficiency co-treated with NG-Nitroarginine Methyl Ester co-treated with Indomethacin co-treated with Iohexol] results in increased expression of HMGB1 protein (PMID 38705399)
- [Huang Qi co-treated with Coptidis rhizoma extract co-treated with Aconitic Acid co-treated with Centella asiatica extract] inhibits the reaction [[Streptozocin co-treated with NG-Nitroarginine Methyl Ester] results in increased expression of HSPA5 mRNA] (PMID 38282657)
- [Streptozocin co-treated with NG-Nitroarginine Methyl Ester] results in increased expression of HSPA5 mRNA (PMID 38282657)
- NG-Nitroarginine Methyl Ester inhibits the reaction [2-chloroethyl ethyl sulfide results in increased expression of IL1A mRNA] (PMID 32142722)
- Berberine inhibits the reaction [[Water deficiency co-treated with NG-Nitroarginine Methyl Ester co-treated with Indomethacin co-treated with Iohexol] results in increased expression of IL1B mRNA] (PMID 38705399)
- Berberine inhibits the reaction [[Water deficiency co-treated with NG-Nitroarginine Methyl Ester co-treated with Indomethacin co-treated with Iohexol] results in increased expression of IL1B protein] (PMID 38705399)
- [Water deficiency co-treated with NG-Nitroarginine Methyl Ester co-treated with Indomethacin co-treated with Iohexol] results in increased expression of IL1B mRNA (PMID 38705399)
- [Water deficiency co-treated with NG-Nitroarginine Methyl Ester co-treated with Indomethacin co-treated with Iohexol] results in increased expression of IL1B protein (PMID 38705399)
- Berberine inhibits the reaction [[Water deficiency co-treated with NG-Nitroarginine Methyl Ester co-treated with Indomethacin co-treated with Iohexol] results in increased expression of IL6 mRNA] (PMID 38705399)
- [Water deficiency co-treated with NG-Nitroarginine Methyl Ester co-treated with Indomethacin co-treated with Iohexol] results in increased expression of IL6 mRNA (PMID 38705399)
- [Huang Qi co-treated with Coptidis rhizoma extract co-treated with Aconitic Acid co-treated with Centella asiatica extract] inhibits the reaction [[Streptozocin co-treated with NG-Nitroarginine Methyl Ester] results in increased expression of LAMA1 protein] (PMID 38282657)
- [Streptozocin co-treated with NG-Nitroarginine Methyl Ester] results in increased expression of LAMA1 protein (PMID 38282657)
- [Huang Qi co-treated with Coptidis rhizoma extract co-treated with Aconitic Acid co-treated with Centella asiatica extract] inhibits the reaction [[Streptozocin co-treated with NG-Nitroarginine Methyl Ester] results in increased expression of MIR377] (PMID 38282657)
- [Streptozocin co-treated with NG-Nitroarginine Methyl Ester] results in increased expression of MIR377 (PMID 38282657)
- [Huang Qi co-treated with Coptidis rhizoma extract co-treated with Aconitic Acid co-treated with Centella asiatica extract] inhibits the reaction [[Streptozocin co-treated with NG-Nitroarginine Methyl Ester] results in increased expression of MIR379] (PMID 38282657)
- [Streptozocin co-treated with NG-Nitroarginine Methyl Ester] results in increased expression of MIR379 (PMID 38282657)
- [Huang Qi co-treated with Coptidis rhizoma extract co-treated with Aconitic Acid co-treated with Centella asiatica extract] inhibits the reaction [[Streptozocin co-treated with NG-Nitroarginine Methyl Ester] results in increased expression of MIR494] (PMID 38282657)
- [Streptozocin co-treated with NG-Nitroarginine Methyl Ester] results in increased expression of MIR494 (PMID 38282657)
- [Huang Qi co-treated with Coptidis rhizoma extract co-treated with Aconitic Acid co-treated with Centella asiatica extract] inhibits the reaction [[Streptozocin co-treated with NG-Nitroarginine Methyl Ester] results in increased expression of MIR495] (PMID 38282657)
- [Streptozocin co-treated with NG-Nitroarginine Methyl Ester] results in increased expression of MIR495 (PMID 38282657)
- Berberine inhibits the reaction [[Water deficiency co-treated with NG-Nitroarginine Methyl Ester co-treated with Indomethacin co-treated with Iohexol] results in increased expression of NLRP3 mRNA] (PMID 38705399)
- Berberine inhibits the reaction [[Water deficiency co-treated with NG-Nitroarginine Methyl Ester co-treated with Indomethacin co-treated with Iohexol] results in increased expression of NLRP3 protein] (PMID 38705399)
- [Water deficiency co-treated with NG-Nitroarginine Methyl Ester co-treated with Indomethacin co-treated with Iohexol] results in increased expression of NLRP3 mRNA (PMID 38705399)
- [Water deficiency co-treated with NG-Nitroarginine Methyl Ester co-treated with Indomethacin co-treated with Iohexol] results in increased expression of NLRP3 protein (PMID 38705399)
- imeglimin inhibits the reaction [[NG-Nitroarginine Methyl Ester co-treated with Dietary Fats] results in increased expression of NOS2 mRNA] (PMID 34375928)
- [NG-Nitroarginine Methyl Ester co-treated with Dietary Fats] results in increased expression of NOS2 mRNA (PMID 34375928)
- NG-Nitroarginine Methyl Ester inhibits the reaction [2-chloroethyl ethyl sulfide results in decreased expression of PANX3 mRNA] (PMID 32142722)
- imeglimin inhibits the reaction [[NG-Nitroarginine Methyl Ester co-treated with Dietary Fats] results in increased expression of PDK4 mRNA] (PMID 34375928)
- [NG-Nitroarginine Methyl Ester co-treated with Dietary Fats] results in increased expression of PDK4 mRNA (PMID 34375928)
- Berberine inhibits the reaction [[Water deficiency co-treated with NG-Nitroarginine Methyl Ester co-treated with Indomethacin co-treated with Iohexol] results in increased expression of PYCARD mRNA] (PMID 38705399)
- [Water deficiency co-treated with NG-Nitroarginine Methyl Ester co-treated with Indomethacin co-treated with Iohexol] results in increased expression of PYCARD mRNA (PMID 38705399)
- [Huang Qi co-treated with Coptidis rhizoma extract co-treated with Aconitic Acid co-treated with Centella asiatica extract] inhibits the reaction [[Streptozocin co-treated with NG-Nitroarginine Methyl Ester] results in increased phosphorylation of SMAD2 protein] (PMID 38282657)
- [Streptozocin co-treated with NG-Nitroarginine Methyl Ester] results in increased phosphorylation of SMAD2 protein (PMID 38282657)
- [Huang Qi co-treated with Coptidis rhizoma extract co-treated with Aconitic Acid co-treated with Centella asiatica extract] inhibits the reaction [[Streptozocin co-treated with NG-Nitroarginine Methyl Ester] results in increased phosphorylation of SMAD3 protein] (PMID 38282657)
- [Streptozocin co-treated with NG-Nitroarginine Methyl Ester] results in increased phosphorylation of SMAD3 protein (PMID 38282657)
- [Berberine co-treated with Water deficiency co-treated with NG-Nitroarginine Methyl Ester co-treated with Indomethacin co-treated with Iohexol] results in increased expression of SQSTM1 protein (PMID 38705399)
- imeglimin inhibits the reaction [[NG-Nitroarginine Methyl Ester co-treated with Dietary Fats] results in increased expression of SREBF1 mRNA] (PMID 34375928)
- [NG-Nitroarginine Methyl Ester co-treated with Dietary Fats] results in increased expression of SREBF1 mRNA (PMID 34375928)
- imeglimin inhibits the reaction [[NG-Nitroarginine Methyl Ester co-treated with Dietary Fats] results in decreased expression of STUB1 mRNA] (PMID 34375928)
- [NG-Nitroarginine Methyl Ester co-treated with Dietary Fats] results in decreased expression of STUB1 mRNA (PMID 34375928)
- [Huang Qi co-treated with Coptidis rhizoma extract co-treated with Aconitic Acid co-treated with Centella asiatica extract] inhibits the reaction [[Streptozocin co-treated with NG-Nitroarginine Methyl Ester] results in increased expression of TGFB1 protein] (PMID 38282657)
- [Streptozocin co-treated with NG-Nitroarginine Methyl Ester] results in increased expression of TGFB1 protein (PMID 38282657)
- Berberine inhibits the reaction [[Water deficiency co-treated with NG-Nitroarginine Methyl Ester co-treated with Indomethacin co-treated with Iohexol] results in increased expression of TNF mRNA] (PMID 38705399)
- [Water deficiency co-treated with NG-Nitroarginine Methyl Ester co-treated with Indomethacin co-treated with Iohexol] results in increased expression of TNF mRNA (PMID 38705399)
- TRPA1 gene mutant form results in decreased susceptibility to NG-Nitroarginine Methyl Ester (PMID 32634517)
- imeglimin inhibits the reaction [[NG-Nitroarginine Methyl Ester co-treated with Dietary Fats] results in decreased splicing of XBP1 mRNA] (PMID 34375928)
- [NG-Nitroarginine Methyl Ester co-treated with Dietary Fats] results in decreased splicing of XBP1 mRNA (PMID 34375928)

Effects on cell and tissue processes:
- NG-Nitroarginine Methyl Ester inhibits the reaction [Bee Venoms promotes the reaction [Phenylephrine results in increased artery smooth muscle contraction]], in Aorta (PMID 40498569)
- Berberine promotes the reaction [[Water deficiency co-treated with NG-Nitroarginine Methyl Ester co-treated with Indomethacin co-treated with Iohexol] results in increased autophagosome], in Kidney (PMID 38705399)
- [Water deficiency co-treated with NG-Nitroarginine Methyl Ester co-treated with Indomethacin co-treated with Iohexol] results in increased autophagosome, in Kidney (PMID 38705399)
- [[Water deficiency co-treated with NG-Nitroarginine Methyl Ester co-treated with Indomethacin co-treated with Iohexol] results in increased autophagy] which results in increased autophagosome, in Kidney (PMID 38705399)
- [Water deficiency co-treated with NG-Nitroarginine Methyl Ester co-treated with Indomethacin co-treated with Iohexol] results in increased autophagy, in Kidney (PMID 38705399)
- NG-Nitroarginine Methyl Ester inhibits the reaction [AGT protein results in increased cellular response to DNA damage stimulus], in Microvessels, Endothelial Cells, Cells, Cultured (PMID 15502880)
- Berberine inhibits the reaction [[[Water deficiency co-treated with NG-Nitroarginine Methyl Ester co-treated with Indomethacin co-treated with Iohexol] affects creatinine metabolic process] which results in increased abundance of Creatine], in Urine (PMID 38705399)
- [Water deficiency co-treated with NG-Nitroarginine Methyl Ester co-treated with Indomethacin co-treated with Iohexol] affects creatinine metabolic process, in Serum (PMID 38705399)
- [Water deficiency co-treated with NG-Nitroarginine Methyl Ester co-treated with Indomethacin co-treated with Iohexol] affects creatinine metabolic process, in Urine (PMID 38705399)
- [[Water deficiency co-treated with NG-Nitroarginine Methyl Ester co-treated with Indomethacin co-treated with Iohexol] affects creatinine metabolic process] which results in increased abundance of Creatine, in Serum (PMID 38705399)
- [[Water deficiency co-treated with NG-Nitroarginine Methyl Ester co-treated with Indomethacin co-treated with Iohexol] affects creatinine metabolic process] which results in increased abundance of Creatine, in Urine (PMID 38705399)
- NG-Nitroarginine Methyl Ester inhibits the reaction [Crotalid Venoms results in increased detection of mechanical stimulus involved in sensory perception of pain], in Foot (PMID 33259823)
- Berberine inhibits the reaction [[[Water deficiency co-treated with NG-Nitroarginine Methyl Ester co-treated with Indomethacin co-treated with Iohexol] affects glutathione metabolic process] which results in decreased abundance of Glutathione], in Kidney Cortex (PMID 38705399)
- [Water deficiency co-treated with NG-Nitroarginine Methyl Ester co-treated with Indomethacin co-treated with Iohexol] affects glutathione metabolic process, in Kidney Cortex (PMID 38705399)
- [[Water deficiency co-treated with NG-Nitroarginine Methyl Ester co-treated with Indomethacin co-treated with Iohexol] affects glutathione metabolic process] which results in decreased abundance of Glutathione, in Kidney Cortex (PMID 38705399)
- imeglimin inhibits the reaction [[[NG-Nitroarginine Methyl Ester co-treated with Dietary Fats] results in increased lipid metabolic process] which results in increased abundance of Lipids], in Heart (PMID 34375928)
- [NG-Nitroarginine Methyl Ester co-treated with Dietary Fats] results in increased lipid metabolic process, in Heart (PMID 34375928)
- [[NG-Nitroarginine Methyl Ester co-treated with Dietary Fats] results in increased lipid metabolic process] which results in increased abundance of Lipids, in Heart (PMID 34375928)
- ALKBH5 protein promotes the reaction [NG-Nitroarginine Methyl Ester results in increased lipid oxidation], in Placenta (PMID 34995009)
- ALKBH5 protein promotes the reaction [[NG-Nitroarginine Methyl Ester results in increased lipid oxidation] which results in increased abundance of Malondialdehyde], in Placenta (PMID 34995009)
- Berberine inhibits the reaction [[[Water deficiency co-treated with NG-Nitroarginine Methyl Ester co-treated with Indomethacin co-treated with Iohexol] results in increased lipid oxidation] which results in increased abundance of Malondialdehyde], in Kidney Cortex (PMID 38705399)
- NG-Nitroarginine Methyl Ester results in increased lipid oxidation, in Placenta (PMID 34995009)
- [NG-Nitroarginine Methyl Ester results in increased lipid oxidation] which results in increased abundance of Malondialdehyde, in Placenta (PMID 34995009)
- [Water deficiency co-treated with NG-Nitroarginine Methyl Ester co-treated with Indomethacin co-treated with Iohexol] results in increased lipid oxidation, in Kidney Cortex (PMID 38705399)
- [[Water deficiency co-treated with NG-Nitroarginine Methyl Ester co-treated with Indomethacin co-treated with Iohexol] results in increased lipid oxidation] which results in increased abundance of Malondialdehyde, in Kidney Cortex (PMID 38705399)
- [Water deficiency co-treated with NG-Nitroarginine Methyl Ester co-treated with Indomethacin co-treated with Iohexol] results in increased mitophagy, in Kidney (PMID 38705399)
- NG-Nitroarginine Methyl Ester results in increased negative regulation of nitric-oxide synthase activity, in Mesenteric Artery, Superior (PMID 34271065)
- ALKBH5 protein promotes the reaction [NG-Nitroarginine Methyl Ester results in increased negative regulation of organ growth], in Placenta (PMID 34995009)
- NG-Nitroarginine Methyl Ester results in increased negative regulation of organ growth, in Placenta (PMID 34995009)
- ALKBH5 protein promotes the reaction [NG-Nitroarginine Methyl Ester results in increased negative regulation of superoxide dismutase activity], in Placenta (PMID 34995009)
- NG-Nitroarginine Methyl Ester inhibits the reaction [2-chloroethyl ethyl sulfide results in increased negative regulation of superoxide dismutase activity], in Epidermal Cells, Cell Line (PMID 32142722)
- NG-Nitroarginine Methyl Ester results in increased negative regulation of superoxide dismutase activity, in Placenta (PMID 34995009)
- ALKBH5 protein promotes the reaction [NG-Nitroarginine Methyl Ester results in increased positive regulation of blood pressure], in Cardiovascular System (PMID 34995009)
- NG-Nitroarginine Methyl Ester results in increased positive regulation of blood pressure, in Cardiovascular System (PMID 34995009)
- NG-Nitroarginine Methyl Ester inhibits the reaction [Nitrogen Compounds results in increased positive regulation of relaxation of smooth muscle], in Stomach (PMID 31187328)
- NG-Nitroarginine Methyl Ester inhibits the reaction [Nitrogen Compounds results in increased positive regulation of relaxation of smooth muscle], in Colon (PMID 31187328)
- NG-Nitroarginine Methyl Ester inhibits the reaction [Acetylcholine inhibits the reaction [Phenylephrine results in increased positive regulation of vasoconstriction]], in Aorta, Thoracic (PMID 32634517)
- NG-Nitroarginine Methyl Ester promotes the reaction [Phenylephrine results in increased positive regulation of vasoconstriction], in Aorta, Thoracic (PMID 32634517)
- NG-Nitroarginine Methyl Ester inhibits the reaction [shensongyangxin inhibits the reaction [[LEPR protein affects the susceptibility to Isoproterenol] which affects regulation of heart rate]], in Heart (PMID 36776448)
- NG-Nitroarginine Methyl Ester inhibits the reaction [Acrolein results in increased relaxation of vascular associated smooth muscle], in Mesenteric Artery, Superior (PMID 34271065)
- NG-Nitroarginine Methyl Ester inhibits the reaction [Bee Venoms results in decreased relaxation of vascular associated smooth muscle], in Aorta (PMID 40498569)
- NG-Nitroarginine Methyl Ester results in decreased response to acetylcholine, in Aorta, Thoracic (PMID 32634517)
- [2-butenal co-treated with NG-Nitroarginine Methyl Ester] results in increased response to chemical, in Aorta, Thoracic (PMID 32634517)
- [[2-butenal co-treated with NG-Nitroarginine Methyl Ester] results in increased response to chemical] which results in increased susceptibility to Acetylcholine, in Aorta, Thoracic (PMID 32634517)
- [[2-butenal co-treated with NG-Nitroarginine Methyl Ester] results in increased response to chemical] which results in increased susceptibility to Nitroprusside, in Aorta, Thoracic (PMID 32634517)
- NG-Nitroarginine Methyl Ester results in decreased response to organic substance, in Gastric Mucosa (PMID 32006539)
- [NG-Nitroarginine Methyl Ester results in decreased response to organic substance] results in decreased susceptibility to [lupeol binds to stearic acid], in Gastric Mucosa (PMID 32006539)
- NG-Nitroarginine Methyl Ester inhibits the reaction [[Doxorubicin affects superoxide anion generation] which results in increased abundance of Superoxides], in Heart Ventricles (PMID 28608983)
- [Berberine co-treated with Water deficiency co-treated with NG-Nitroarginine Methyl Ester co-treated with Indomethacin co-treated with Iohexol] results in increased superoxide dismutase activity, in Kidney Cortex (PMID 38705399)
- NG-Nitroarginine Methyl Ester inhibits the reaction [2-butenal inhibits the reaction [Phenylephrine results in increased vasoconstriction]], in Mesenteric Artery, Superior (PMID 32320793)
- NG-Nitroarginine Methyl Ester inhibits the reaction [Acetylcholine inhibits the reaction [Phenylephrine results in increased vasoconstriction]], in Mesenteric Arteries (PMID 36310694)
- NG-Nitroarginine Methyl Ester inhibits the reaction [bisphenol S promotes the reaction [Acetylcholine inhibits the reaction [Phenylephrine results in increased vasoconstriction]]], in Mesenteric Arteries (PMID 36310694)
- NG-Nitroarginine Methyl Ester inhibits the reaction [Acetylcholine results in increased vasodilation], in Aorta (PMID 36310694)
- NG-Nitroarginine Methyl Ester inhibits the reaction [bisphenol S promotes the reaction [Acetylcholine results in increased vasodilation]], in Aorta (PMID 36310694)
